MIR26A1 (Homo sapiens): relations recorded in Comparative Toxicogenomics Database
This database curates links between chemicals and genes. Its gene-to-gene pairs are inferred by rule, often only because both genes are linked to the same chemical, so the cited papers may not show a direct effect.

MIR26A1 controls expression of ATF6 [PMID 30402207]; BECN1 [PMID 30402207]; DDIT3 [PMID 30402207]; DGAT1 [PMID 30402207]; ERN1 [PMID 30402207]; FASN [PMID 30402207]; IL6 [PMID 30402207]; PLIN2 [PMID 30402207]; PLIN4 [PMID 30402207]; POLR3G [PMID 30402207]; PRKCD [PMID 30402207]; SCD [PMID 30402207]; SREBF1 [PMID 30402207]; TAB3 [PMID 30402207]; TGFB1 [PMID 30402207]; TGFB2 [PMID 30402207].
MIR26A1 is affected by Resveratrol [PMID 20637737]; arecoline [PMID 21750350]; morphine [PMID 20564181]; sodium arsenite [PMID 34032870].
MIR26A1 is in a complex with EZH2; MYC.